Curated chemical-gene interactions, Comparative Toxicogenomics Database
Organism: Canis lupus familiaris

Interactions in context:
- [the compound co-treated with Luteolin co-treated with 3,3',4,5'-tetrahydroxystilbene] inhibits the reaction [[IL4 protein co-treated with IL13 protein co-treated with IL31 protein] results in increased expression of CCL17 mRNA] (PMID 33763461)
- [the compound co-treated with Luteolin co-treated with 3,3',4,5'-tetrahydroxystilbene] results in increased methylation of CCL17 promoter (PMID 33763461)
- [the compound co-treated with Luteolin co-treated with 3,3',4,5'-tetrahydroxystilbene] inhibits the reaction [[IL4 protein co-treated with IL13 protein co-treated with IL31 protein] results in increased expression of CCL2 mRNA] (PMID 33763461)
- [the compound co-treated with Luteolin co-treated with 3,3',4,5'-tetrahydroxystilbene] results in increased methylation of CCL2 promoter (PMID 33763461)
- [the compound co-treated with Luteolin co-treated with 3,3',4,5'-tetrahydroxystilbene] inhibits the reaction [[IL4 protein co-treated with IL13 protein co-treated with IL31 protein] results in increased expression of IL31RA mRNA] (PMID 33763461)
- [the compound co-treated with Luteolin co-treated with 3,3',4,5'-tetrahydroxystilbene] inhibits the reaction [[IL4 protein co-treated with IL13 protein co-treated with IL31 protein] results in increased expression of TSLP mRNA] (PMID 33763461)
- [the compound co-treated with Luteolin co-treated with 3,3',4,5'-tetrahydroxystilbene] results in increased methylation of IL31RA promoter (PMID 33763461)
- [the compound co-treated with Luteolin co-treated with 3,3',4,5'-tetrahydroxystilbene] results in increased methylation of TSLP promoter (PMID 33763461)

Effects on cell and tissue processes:
- the compound results in increased adult walking behavior, in Body Regions (PMID 32345916)

Compound: Cannabidiol (MeSH D002185)
